# ansP

Organism: Escherichia coli K-12 MG1655
Source: RegulonDB 14.5
Location: 1524481-1525980, reverse strand
Promoter sequences: the transcription start is the capital letter

Genes in order:
1. ansP (b1453): L-asparagine transporter

Transcription units:
- ansP, from promoter ansPp1 (sigma38), start -31 from ansP, sequence gaataatggtgataactatcatcgccaggatgaataaacattgttcatggcaacttatatGactttttcattaaagcaatc. Weak evidence.
- ansP, from promoter ansPp2 (sigma38), start -40 from ansP, sequence acccataaagaataatggtgataactatcatcgccaggatgaataaacattgttcatggcAacttatatgactttttcatt. Weak evidence.
